Left side:
- 8-oxo-GTP [8-oxo-GTP(4−)]: CHEBI:143553; formula C10H12N5O15P3, charge -4; SMILES Nc1nc2c([nH]c(=O)n2[C@@H]2O[C@H](COP(=O)([O-])OP(=O)([O-])OP(=O)([O-])[O-])[C@@H](O)[C@H]2O)c(=O)[nH]1
- H2O [water]: CHEBI:15377; formula H2O, charge 0; SMILES O
Right side:
- 8-oxo-GMP [8-oxo-GMP(2−)]: CHEBI:145694; formula C10H12N5O9P, charge -2; SMILES Nc1nc2c([nH]c(=O)n2[C@@H]2O[C@H](COP(=O)([O-])[O-])[C@@H](O)[C@H]2O)c(=O)[nH]1
- diphosphate [diphosphate(3−)]: CHEBI:33019; formula HO7P2, charge -3; SMILES O=P([O-])([O-])OP(=O)([O-])O
- H(+) [hydron]: CHEBI:15378; formula H, charge 1; SMILES [H+]
Reaction SMILES (left to right): N/C1=N/C2=C(NC(=O)N2[C@@H]2O[C@H](COP(=O)([O-])OP(=O)([O-])OP(=O)([O-])[O-])[C@@H](O)[C@H]2O)C(=O)N1.[H]O[H]>>N/C1=N/C2=C(NC(=O)N2[C@@H]2O[C@H](COP(=O)([O-])[O-])[C@@H](O)[C@H]2O)C(=O)N1.O=P([O-])([O-])OP(=O)([O-])O.[H+]
Status: approved, chemically balanced.

Enzymes curated in Swiss-Prot (5 proteins, 5 organisms):
- Escherichia coli (strain K12): mutT, 8-oxo-dGTP diphosphatase (P08337; experimental; PMID:15850400, PMID:23481913, PMID:9311918)
- Buchnera aphidicola subsp. Acyrthosiphon pisum (strain APS) (Acyrthosiphon pisum symbiotic bacterium): mutT, 8-oxo-dGTP diphosphatase (P57298; by similarity)
- Buchnera aphidicola subsp. Schizaphis graminum (strain Sg): mutT, 8-oxo-dGTP diphosphatase (Q8K9U2; by similarity)
- Haemophilus influenzae (strain ATCC 51907 / DSM 11121 / KW20 / Rd): mutT, 8-oxo-dGTP diphosphatase (P44932; by similarity)
- Proteus vulgaris: mutT, 8-oxo-dGTP diphosphatase (P32090; by similarity)

Literature: PMID:15850400, PMID:9311918, PMID:17804481

These participants make up RHEA:67616: 8-oxo-GTP + H2O = 8-oxo-GMP + diphosphate + H(+)
Cross-references: EcoCyc RXN-11397; MetaCyc RXN-11397
